MNXR174708: monosaccharide-transporting ATPase

Reaction: H(+) [side 1] + ADP [side 1] + L-olivose [side 1] + phosphate [side 1] = ATP [side 1] + L-olivose [side 2] + H2O [side 1]
Mass and charge balanced. Transport between compartments.
Compounds:
- H(+) (MNXM1; mnx:PROTON), H, charge 1, SMILES [H+]
- ADP (MNXM40333; chebi:456216), C10H12N5O10P2, charge -3, SMILES NC1=NC=NC2=C1N=CN2[C@@H]1O[C@H](COP(=O)([O-])OP(=O)([O-])[O-])[C@@H](O)[C@H]1O
- L-olivose (MNXM59499; metacycM:CPD-11912), C6H12O4, charge 0, SMILES C[C@@H]1OC(O)C[C@H](O)[C@H]1O
- phosphate (MNXM9; chebi:43474), HO4P, charge -2, SMILES [H]OP(=O)([O-])[O-]
- ATP (MNXM3; chebi:30616), C10H12N5O13P3, charge -4, SMILES NC1=NC=NC2=C1N=CN2[C@@H]1O[C@H](COP(=O)([O-])OP(=O)([O-])OP(=O)([O-])[O-])[C@@H](O)[C@H]1O
- H2O (WATER; mnx:WATER), H2O, charge 0, SMILES [H]O[H]
EC numbers: 3.6.3.17 (Transferred entry: 7.5.2.8)

The same reaction in each source database:
- ModelSEED rxn18386 (monosaccharide-transporting ATPase; 3.6.3.17-RXN.ce.metaexp.CPD-11912_CPD-11912; ATP phosphohydrolase (monosaccharide-importing)): H2O [inside] + ATP [inside] + L-olivose [outside] = ADP [inside] + Phosphate [inside] + H+ [inside] + L-olivose [inside]
